Regorafenib
KEGG drug group DG00720

Class:
* Antineoplastic
* DG01918  Tyrosine kinase inhibitor
* DG01917  Receptor tyrosine kinase inhibitor
* Metabolizing enzyme substrate
* DG01633  CYP3A/CYP3A4 substrate
* DG02913  CYP3A4 substrate
* DG02924  UGT substrate
* DG03188  UGT1A9 substrate
* Transporter substrate
* DG01665  ABCB1 substrate
* DG01913  ABCG2 substrate

Members:
* D10138  Regorafenib (USAN/INN)
* D10137  Regorafenib hydrate (JAN)  <JP/US>

Comment:
* ATC code: L01EX05
